A lipid-related gene of Mus musculus (LIPID MAPS Proteome Database).

Summary: This gene encodes a kinase that phosphorylates sphingosine into sphingosine-1-phosphate, which is involved in cell differentiation, motility, and apoptosis. The encoded protein plays a role in maintaining cellular levels of sphingosine-1-phosphate. The gene product also enhances apoptosis in different cell types and suppresses cellular proliferation. In mast cells, the encoded protein is necessary for influx of calcium, protein kinase C activation, and cytokine production and degranulation. Alternative splicing results in multiple transcript variants. [provided by RefSeq, Feb 2010]
GO function: D-erythro-sphingosine kinase activity (IDA); NAD+ kinase activity (IEA); diacylglycerol kinase activity (IEA)
GO process: blood vessel development (IGI); brain development (IGI); positive regulation of cell proliferation (IGI); protein kinase C-activating G-protein coupled receptor signaling pathway (IEA); sphingosine metabolic process (IMP)
GO component: cytosol (IEA); lysosomal membrane (IEA)
Domains: ATP-NAD kinase-like domain; Diacylglycerol kinase, catalytic domain

Name of this entry: Sphk2, sphingosine kinase 2 (Mus musculus).